A drug group

[Class]
  Gastrointestinal agent
  DG01489  5-HT3-receptor antagonist
  DG01762  Antiemetic
  Metabolizing enzyme substrate
  DG01892  CYP1A2 substrate
  DG01644  CYP2D6 substrate
  DG01633  CYP3A/CYP3A4 substrate
  DG02913  CYP3A4 substrate

This drug group is Palonosetron.
KEGG drug group DG00064

[Members]
  D07175  Palonosetron (INN)
  D05343  Palonosetron hydrochloride (JAN/USP)  <JP/US>

[Comment]
  ATC code: A04AA05
